Fto (FTO alpha-ketoglutarate dependent dioxygenase)
Mus musculus, PhosphoSitePlus regulatory sites

Protein type: DEMETHYLASE; Demethylase; EC 1.14.11.-
UniProt: Q8BGW1

Modified sites with a known effect (2):
- S249 phosphorylation: YSYSCEGsEDESEDE | domain FTO_NTD | function: protein degradation; ubiquitination | PMID 29777057
- S253 phosphorylation: CEGSEDEsEDESSFE | domain FTO_NTD | function: protein degradation; ubiquitination | PMID 29777057
